Thigmotaxis enabled by mgat1b Drer
GO-CAM causal activity model. Organism: Danio rerio.

Activities:
1. activity of mgat1b [mutant phenotype: PMID 37998752]
   is causally upstream of or within protein N-linked glycosylation [mutant phenotype: PMID 37998752]

2. activity of mgat1b [mutant phenotype: PMID 37998752]
   is causally upstream of or within thigmotaxis [mutant phenotype: PMID 37998752]

3. activity of mgat1b [mutant phenotype: PMID 37998752]
   is causally upstream of or within regulation of sarcomere organization [mutant phenotype: PMID 37998752]

4. activity of mgat1b [mutant phenotype: PMID 37998752]
   is causally upstream of or within heart contraction [mutant phenotype: PMID 37998752]

Gene products: mgat1b